MNXR165330: reaction in the MetaNetX namespace

Reaction: UDP + 2 H(+) + tomatidine galactoside = UDP-alpha-D-galactose + tomatidine
Mass and charge balanced.
Compounds:
- UDP (MNXM1102128; chebi:58223), C9H11N2O12P2, charge -3, SMILES O=C1C=CN([C@@H]2O[C@H](COP(=O)([O-])OP(=O)([O-])[O-])[C@@H](O)[C@H]2O)C(=O)N1
- H(+) (MNXM1; mnx:PROTON), H, charge 1, SMILES [H+]
- tomatidine galactoside (MNXM683690; metacycM:CPD-18641), C33H55NO7, charge 0, SMILES C[C@H]1CC[C@]2(NC1)O[C@H]1C[C@H]3[C@@H]4CC[C@H]5C[C@@H](O[C@@H]6O[C@H](CO)[C@H](O)[C@H](O)[C@H]6O)CC[C@]5(C)[C@H]4CC[C@]3(C)[C@H]1[C@@H]2C
- UDP-alpha-D-galactose (MNXM1104754; chebi:66914), C15H22N2O17P2, charge -2, SMILES O=C1C=CN([C@@H]2O[C@H](COP(=O)([O-])OP(=O)([O-])O[C@H]3O[C@H](CO)[C@H](O)[C@H](O)[C@H]3O)[C@@H](O)[C@H]2O)C(=O)N1
- tomatidine (MNXM727963; chebi:166999), C27H46NO2, charge 1, SMILES C[C@H]1CC[C@]2([NH2+]C1)O[C@H]1C[C@H]3[C@@H]4CC[C@H]5C[C@@H](O)CC[C@]5(C)[C@H]4CC[C@]3(C)[C@H]1[C@@H]2C
EC numbers: 2.4.1

The same reaction in each source database:
- MetaCyc RXN18C3-9: tomatidine + UDP-alpha-D-galactose => tomatidine galactoside + UDP + H+
